IRF8: innate immunity interactions
Curated in InnateDB. Organism: Homo sapiens.

AICDA interacts with IRF8 (physical association; IRF8 dna, AICDA dna). chromatin immunoprecipitation assays, B cell, tonsil, PMID 16380510
APC interacts with IRF8 (physical association; APC dna). chromatin immunoprecipitation assays, monocyte, histiocytic lymphoma cell, PMID 19801548
B2M physically interacts with IRF8 (physical interaction; B2M dna). electrophoretic mobility shift assay, monocyte, peripheral blood, PMID 12480693; electrophoretic mobility supershift assay, B cell, PMID 12480693
BANK1 interacts with IRF8 (physical association; BANK1 dna). chromatin immunoprecipitation assay, B cell, diffuse large B-cell lymphoma cell, PMID 22096565
CIITA interacts with IRF8 (physical association; CIITA dna). chromatin immunoprecipitation assays, lymphocyte, Burkitt lymphoma cell line, PMID 15242870; chromatin immunoprecipitation assay, dendritic cell, monocyte-derived dendritic cell, PMID 21216962
CIITA interacts with IRF8 (physical association; IRF8 dna, CIITA dna). chromatin immunoprecipitation assays, lymphocyte, Burkitt lymphoma cell line, PMID 15242870; chromatin immunoprecipitation assay, dendritic cell, monocyte-derived dendritic cell, PMID 21216962
COPS2 interacts with IRF8 (physical association). two hybrid, PMID 10991940; pull down, PMID 10991940; anti tag coimmunoprecipitation, fibroblast, kidney, PMID 10991940; affinity chromatography technology, PMID 21903422; affinity chromatography technology, PMID 10991940
CREBBP interacts with IRF8 (physical association; IRF8 dna). anti bait coimmunoprecipitation, monocyte, histiocytic lymphoma cell, PMID 10570299
Complex of 3 interactors (physical association; IRF8 dna, ISG15 dna). electrophoretic mobility shift assay, PMID 12055236
Complex of 3 interactors (physical interaction; IFNB1 dna). electrophoretic mobility supershift assay, PMID 9092512
Complex of 3 interactors (transcriptional regulation; Irf1 dna, IRF8 dna, ISG15 dna). electrophoretic mobility shift assay, PMID 12055236
Complex of 4 interactors (physical association). anti tag coimmunoprecipitation, epithelial cell, embryonic kidney cell line, PMID 21903422
Complex of 4 interactors (physical association). pull down, PMID 9593745
Complex of 4 interactors (physical association; CYBB dna). electrophoretic mobility shift assay, monocyte, histiocytic lymphoma cell, PMID 9593745
Complex of 4 interactors (physical association; IRF8 dna, ISG15 dna). electrophoretic mobility shift assay, PMID 12055236
Complex of 7 interactors (physical association). affinity chromatography technology, monocyte, peripheral blood mononuclear cell, PMID 21220691
Complex of 9 interactors (physical association). anti tag coimmunoprecipitation, epithelial cell, embryonic kidney cell line, PMID 21903422
FANCF interacts with IRF8 (transcriptional regulation; FANCF dna). chromatin immunoprecipitation assays, monocyte, histiocytic lymphoma cell, PMID 19801548; affinity chromatography technology, monocyte, histiocytic lymphoma cell, PMID 19801548; electrophoretic mobility supershift assay, monocyte, histiocytic lymphoma cell, PMID 19801548
GUCY1A3 interacts with IRF8 (physical association; GUCY1A3 dna). chromatin immunoprecipitation assays, monocyte, histiocytic lymphoma cell, PMID 19801548
HOXC8 interacts with IRF8 (physical association; HOXC8 dna). chromatin immunoprecipitation assay, B cell, Burkitt lymphoma cell line, PMID 22096565
IRF1 interacts with IRF8 (physical association). electrophoretic mobility supershift assay, monocyte, histiocytic lymphoma cell, PMID 7768900; anti bait coimmunoprecipitation, monocyte, histiocytic lymphoma cell, PMID 10570299; affinity chromatography technology, PMID 7768900
IRF1 interacts with IRF8 (physical association; IRF8 dna, IRF1 dna). electrophoretic mobility supershift assay, monocyte, histiocytic lymphoma cell, PMID 7768900; anti bait coimmunoprecipitation, monocyte, histiocytic lymphoma cell, PMID 10570299; affinity chromatography technology, PMID 7768900
IRF1 physically interacts with IRF8 (physical interaction). pull down, PMID 11483597; two hybrid, PMID 9742224
IRF8 interacts with BCL6 (physical association; IRF8 dna). chromatin immunoprecipitation assays, B cell, tonsil, PMID 16380510
IRF8 interacts with CD74 (physical association; CD74 dna). chromatin immunoprecipitation assay, B cell, Burkitt lymphoma cell line, PMID 22096565
IRF8 interacts with CHRNA1 (physical association; CHRNA1 dna). chromatin immunoprecipitation assays, epithelial cell, thymus, PMID 17687331
IRF8 interacts with CHST11 (physical association; CHST11 dna). chromatin immunoprecipitation assays, monocyte, histiocytic lymphoma cell, PMID 19801548
IRF8 interacts with CST5 (physical association; CST5 dna). chromatin immunoprecipitation assays, monocyte, histiocytic lymphoma cell, PMID 19801548
IRF8 interacts with CST9 (physical association; CST9 dna). chromatin immunoprecipitation assays, monocyte, histiocytic lymphoma cell, PMID 19801548
IRF8 interacts with CTBS (physical association; CTBS dna). chromatin immunoprecipitation assays, monocyte, histiocytic lymphoma cell, PMID 19801548
IRF8 interacts with CYBB (physical association; CYBB dna). chromatin immunoprecipitation assays, monocyte, histiocytic lymphoma cell, PMID 15371411; chromatin immunoprecipitation assays, monocyte, histiocytic lymphoma cell, PMID 18089853; unspecified method, PMID 8798551; electrophoretic mobility supershift assay, monocyte, histiocytic lymphoma cell, PMID 15496449
IRF8 interacts with CYBB (physical association; IRF8 dna, CYBB dna). chromatin immunoprecipitation assays, monocyte, histiocytic lymphoma cell, PMID 15371411; chromatin immunoprecipitation assays, monocyte, histiocytic lymphoma cell, PMID 18089853; unspecified method, PMID 8798551; electrophoretic mobility supershift assay, monocyte, histiocytic lymphoma cell, PMID 15496449
IRF8 interacts with DHX58 (physical association). chromatin immunoprecipitation assay, B cell, Burkitt lymphoma cell line, PMID 22096565
IRF8 interacts with GNA13 (physical association; GNA13 dna). chromatin immunoprecipitation assay, B cell, diffuse large B-cell lymphoma cell, PMID 22096565
IRF8 interacts with GPR18 (physical association; GPR18 dna). chromatin immunoprecipitation assay, B cell, diffuse large B-cell lymphoma cell, PMID 22096565
IRF8 interacts with IFIH1 (physical association). chromatin immunoprecipitation assay, B cell, diffuse large B-cell lymphoma cell, PMID 22096565
IRF8 interacts with IL12A (physical association; IL12A dna). affinity chromatography technology, monocyte, blood, PMID 19164128; chromatin immunoprecipitation assays, monocyte, blood, PMID 15489234; chromatin immunoprecipitation assays, dendritic cell, peripheral blood mononuclear cell, PMID 18316378
IRF8 interacts with IL1B (physical association; IL1B dna). chromatin immunoprecipitation assays, monocyte, peripheral blood, PMID 17386941
IRF8 interacts with IL28B (physical association; IRF8 dna, IL28B dna). affinity chromatography technology, dendritic cell, monocyte-derived dendritic cell, PMID 17785777
IRF8 interacts with IL29 (physical association; IRF8 dna, IL29 dna). affinity chromatography technology, dendritic cell, monocyte-derived dendritic cell, PMID 17785777
IRF8 interacts with IRF2 (physical association). electrophoretic mobility supershift assay, lymphocyte, B-lymphocyte cell line, PMID 7768900; affinity chromatography technology, PMID 7768900
IRF8 interacts with IRF2 (physical association; IRF2 dna). chromatin immunoprecipitation assays, monocyte, histiocytic lymphoma cell, PMID 19801548
IRF8 interacts with ISG15 (physical association; IRF8 dna, ISG15 dna). unspecified method, PMID 12055236; electrophoretic mobility supershift assay, monocyte, histiocytic lymphoma cell, PMID 12055236
IRF8 interacts with LY86 (physical association). chromatin immunoprecipitation assay, B cell, Burkitt lymphoma cell line, PMID 22096565
IRF8 interacts with MED1 (physical association; IRF8 dna). chromatin immunoprecipitation assays, epithelial cell, osteosarcoma cell line, PMID 16239257
IRF8 interacts with MED14 (transcriptional regulation; IRF8 dna). chromatin immunoprecipitation assays, epithelial cell, osteosarcoma cell line, PMID 16239257
IRF8 interacts with NCF2 (physical association; IRF8 dna, NCF2 dna). chromatin immunoprecipitation assays, monocyte, histiocytic lymphoma cell, PMID 15371411; electrophoretic mobility supershift assay, monocyte, histiocytic lymphoma cell, PMID 10570299
IRF8 interacts with NCF2 (physical association; NCF2 dna). chromatin immunoprecipitation assays, monocyte, histiocytic lymphoma cell, PMID 15371411; electrophoretic mobility supershift assay, monocyte, histiocytic lymphoma cell, PMID 10570299
IRF8 interacts with NR3C1 (physical association; IRF8 dna). chromatin immunoprecipitation assays, epithelial cell, osteosarcoma cell line, PMID 16239257
IRF8 interacts with Nfatc1 (physical association). pull down, kidney cell line, PMID 12876285
IRF8 interacts with PDCD10 (physical association; PDCD10 dna). chromatin immunoprecipitation assays, monocyte, histiocytic lymphoma cell, PMID 19801548
IRF8 interacts with PTPN11 (physical association). anti bait coimmunoprecipitation, monocyte, histiocytic lymphoma cell, PMID 16914719
IRF8 interacts with SP100 (physical association; SP100 dna). chromatin immunoprecipitation assay, B cell, Burkitt lymphoma cell line, PMID 22096565
IRF8 interacts with STAT1 (physical association). chromatin immunoprecipitation assays, epithelial cell, colorectal adenocarcinoma cell line, PMID 19074829; electrophoretic mobility shift assay, epithelial cell, colorectal adenocarcinoma cell line, PMID 19074829
IRF8 interacts with TLR3 (physical association). affinity chromatography technology, epithelial cell, embryonic kidney cell line, PMID 21220691; chromatin immunoprecipitation assay, monocyte, peripheral blood mononuclear cell, PMID 21220691
IRF8 interacts with TLR4 (physical association; TLR4 dna). chromatin immunoprecipitation assays, monocyte, histiocytic lymphoma cell, PMID 15371411
IRF8 interacts with TRIM38 (physical association; TRIM38 dna). chromatin immunoprecipitation assay, B cell, Burkitt lymphoma cell line, PMID 22096565
IRF8 interacts with ZBTB17 (physical association). two hybrid, PMID 12904288
IRF8 physically interacts with CYBB (physical interaction; CYBB dna). electrophoretic mobility shift assay, monocyte, histiocytic lymphoma cell, PMID 9593745
IRF8 physically interacts with IL1B (physical interaction; IL1B dna). chromatin immunoprecipitation assays, monocyte, monocytic leukemia cell line, PMID 18566416
IRF8 physically interacts with Irf1 (physical interaction). electrophoretic mobility shift assay, PMID 9092512
IRF8 physically interacts with SPI1 (physical interaction). anti bait coimmunoprecipitation, monocyte, histiocytic lymphoma cell, PMID 9593745; pull down, PMID 11483597; pull down, PMID 9593745
LMO2 interacts with IRF8 (physical association; LMO2 dna). chromatin immunoprecipitation assay, B cell, Burkitt lymphoma cell line, PMID 22096565
NF1 interacts with IRF8 (physical association; NF1 dna). chromatin immunoprecipitation assays, monocyte, histiocytic lymphoma cell, PMID 15371411; chromatin immunoprecipitation assays, monocyte, histiocytic lymphoma cell, PMID 16914719; electrophoretic mobility shift assay, monocyte, histiocytic lymphoma cell, PMID 16914719; chromatin immunoprecipitation assays, monocyte, histiocytic lymphoma cell, PMID 17200120; chromatin immunoprecipitation assays, monocyte, histiocytic lymphoma cell, PMID 19801548
NFATC1 interacts with IRF8 (physical association). anti bait coimmunoprecipitation, monocyte, peripheral blood, PMID 19718038
NR1H3 interacts with IRF8 (physical association). chromatin immunoprecipitation assay, B cell, Burkitt lymphoma cell line, PMID 22096565
PSMB10 interacts with IRF8 (physical association; PSMB10 dna). chromatin immunoprecipitation assay, B cell, Burkitt lymphoma cell line, PMID 22096565
PTPN13 interacts with IRF8 (physical association; PTPN13 dna). chromatin immunoprecipitation assays, monocyte, histiocytic lymphoma cell, PMID 18195016
PTPN6 interacts with IRF8 (physical association). anti bait coimmunoprecipitation, monocyte, histiocytic lymphoma cell, PMID 16914719
Phosphorylation of IRF8 by PTPN6 (dephosphorylation; PTPN6 as enzyme, IRF8 as enzyme target). in gel phosphatase assay, monocyte, histiocytic lymphoma cell, PMID 11483597
RNF216 interacts with IRF8 (physical association; RNF216 dna). chromatin immunoprecipitation assay, B cell, Burkitt lymphoma cell line, PMID 22096565
SPI1 interacts with IRF8 (physical association; IRF8 dna). anti bait coimmunoprecipitation, monocyte, histiocytic lymphoma cell, PMID 10570299
TCF4 interacts with IRF8 (physical association; IRF8 dna). chromatin immunoprecipitation assays, plasmacytoid dendritic cell, lymphoma cell line, PMID 18854153
TRAF6 physically interacts with IRF8 (physical interaction). anti tag coimmunoprecipitation, kidney cell line, PMID 16484229
TRIM21 interacts with IRF8 (physical association; TRIM21 dna). chromatin immunoprecipitation assay, B cell, Burkitt lymphoma cell line, PMID 22096565